Amino acid metabolism: Alanine, Aspartate and Glutamate metabolism in an organism that the file does not name
Subsystem of OptFlux repository model iLB1027, a genome-scale metabolic model of an organism that the file does not name. It holds 11 reactions and 9 genes.
The model file names no subsystems; reactions are grouped by the subsystem or pathway that their identifiers have in BiGG, VMH, KEGG or MetaCyc, so a group may be only a fragment of its pathway.

reaction | equation | compartment | EC | gene rule | PMID
GOATA_h: Glutamine-oxo-acid transaminase | L-Glutamine + Pyruvate <=> 2-Oxoglutaramate + L-Alanine | chloroplast | - | (G_309454 or G_309690) or G_304116 | -
OXOGAH_h: 2-Oxoglutaramate amidohydrolase | H2O + 2-Oxoglutaramate => 2-Oxoglutarate + NH4+ | chloroplast | - | G_307075 | -
GLTS_h: Glutamate synthase (ferredoxin), chloroplast | L-Glutamine + 2-Oxoglutarate + 2 H+ + 2 Ferredoxin (reduced) [2Fe-2S] => 2 Ferredoxin (oxidized) [2Fe-2S] + 2 L-Glutamate | chloroplast | - | G_308984 | -
GOATA_m: Glutamine-oxo-acid transaminase | L-Glutamine + Pyruvate <=> 2-Oxoglutaramate + L-Alanine | mitochondrion | - | G_304116 or G_307371 | -
OXOGAH_m: 2-Oxoglutaramate amidohydrolase | H2O + 2-Oxoglutaramate => NH4+ + 2-Oxoglutarate | mitochondrion | - | G_307075 | -
GLTS_m: Glutamate synthetase (NADH), mitochondria | L-Glutamine + NADH + 2-Oxoglutarate + H+ => 2 L-Glutamate + NAD+ | mitochondrion | - | G_309210 and G_301881 | -
GLUDC_m: Glutamate decarboxylase | L-Glutamate + H+ => 4-Aminobutanoate + CO2 | mitochondrion | 4.1.1.15 | - | -
ABGTA_m: 4-aminobutyrate--glyoxylate transaminase | Glyoxylate + 4-Aminobutanoate => Succinate semialdehyde + Glycine | mitochondrion | - | G_309046 | -
ABPTA_m: 4-aminobutyrate--pyruvate transaminase | 4-Aminobutanoate + Pyruvate => Succinate semialdehyde + L-Alanine | mitochondrion | - | G_309046 | -
OXOSUCAH_m: 2-Oxosuccinamate amidohydrolase | 2-Oxosuccinamate + H2O => NH4+ + Oxaloacetate | mitochondrion | - | G_307075 | -
OXOSUCAH_h: 2-Oxosuccinamate amidohydrolase | 2-Oxosuccinamate + H2O => Oxaloacetate + NH4+ | chloroplast | - | G_307075 | -